RASGRF2: pathway-derived functional interactions
Reactome functional interaction network. Organism: Homo sapiens.

- RASGRF2 acts on [activation, catalysis] RAC1.
- RASGRF2 acts on [catalysis] HRAS, KRAS, NRAS, RHOA, RHOB, RHOC.
- RASGRF2 is functionally linked, without direction, to [same complex, same reaction] CALM3.
- RASGRF2 is functionally linked, without direction, to [same complex, shared input] ACTN2, CAMK2A, CAMK2B, DLG1, DLG2, DLG3, DLG4, GRIN1, GRIN2B, LRRC7, NEFL.
- RASGRF2 is functionally linked, without direction, to [same complex] RASGRF1.